Causal activity model. Organism: Homo sapiens.

1. chromatin-protein adaptor activity, enabled by NBN [direct assay: PMID 24534091]
   input: Mre11 complex [PMID 24534091]
   occurs in: site of double-strand break [PMID 24534091]
   part of: protein localization to site of double-strand break [PMID 24534091]
   directly positively regulates (+) step 3 (Mre11 complex protein serine/threonine kinase activator activity) [direct assay: PMID 24534091]
2. UFM1 ligase activity, enabled by UFL1 [direct assay: PMID 30783677]
   input: MRE11 [PMID 30783677]
   part of: DNA damage response [PMID 30783677]
   directly positively regulates (+) step 3 (Mre11 complex protein serine/threonine kinase activator activity) [direct assay: PMID 30783677]
3. protein serine/threonine kinase activator activity, enabled by Mre11 complex [direct assay: PMID 15064416, PMID 15790808]
   input: ATM [PMID 15064416, PMID 15790808]
   occurs in: site of double-strand break [PMID 26240375]
   part of: DNA double-strand break processing [PMID 15064416, PMID 15790808]
   directly positively regulates (+) step 6 (ATM protein serine/threonine kinase activity) [direct assay: PMID 15064416, PMID 15790808]; step 5 (ATM protein serine/threonine kinase activity) [direct assay: PMID 15064416, PMID 15790808]; step 4 (ATM protein serine/threonine kinase activity) [direct assay: PMID 15064416, PMID 15790808]
4. protein serine/threonine kinase activity, enabled by ATM [direct assay: PMID 21757780]
   input: RAD50 [PMID 21757780]
   occurs in: site of double-strand break [PMID 26240375]
   part of: double-strand break repair via homologous recombination [PMID 10802669]
5. protein serine/threonine kinase activity, enabled by ATM [direct assay: PMID 26240375]
   input: MRE11 [PMID 26240375]
   occurs in: site of double-strand break [PMID 26240375]
   part of: DNA double-strand break processing [PMID 26240375]
6. protein serine/threonine kinase activity, enabled by ATM [direct assay: PMID 10766245, PMID 10802669]
   input: NBN [PMID 10766245, PMID 10802669]
   occurs in: site of double-strand break [PMID 26240375]
   part of: DNA double-strand break processing [PMID 10802669]

Gene products: ATM, MRE11, NBN, RAD50, UFL1

Model: Ufmylation of MRE11 promotes ATM activation by the MRN complex (MRE11-RAD50-NBN) (Human).